Drug: Nasaruplase (cell culture) (JAN)
KEGG drug D03324
Also called: Prourokinase (plasminogen activator prolyse)

## Properties
* Formula: C2031H3121N585O601S31
* Exact mass: 46313.2981
* Mol weight: 46343.16

## Efficacy
* Thrombolytic, Urokinase plasminogen activator (u-PA)

## Class
* Blood modifier agent
* DG01950  Antithrombotic agent
* DG01707  Fibrinolytic
* DG01701  Urokinase-type plasminogen activator

## Classification
* Drug groups > Blood modifier agent > DG01950  Antithrombotic agent > DG01707  Fibrinolytic > DG01701  Urokinase-type plasminogen activator > DG01700  Nasaruplase

## Comment
* urokinase plasminogen activator (u-PA) [EC:3.4.21.73]
* Chemical structure group: DG01700

## Cross-references
* CAS: 82657-92-9
* PubChem: 17397474
* » Japanese version   » Back
